Glycolysis in Saccharolobus islandicus (strain Y.G.57.14 / Yellowstone #1) (Sulfolobus islandicus)

Class: Carbohydrate degradation

Sub-pathway: pyruvate from D-glyceraldehyde 3-phosphate
Step 1 of 5: Glyceraldehyde-3-phosphate dehydrogenase, gene gap (YG5714_1585), UniProt C3NEV8, EC 1.2.1.59
  D-glyceraldehyde 3-phosphate + phosphate + NADP(+) = (2R)-3-phospho-glyceroyl phosphate + NADPH + H(+) [RHEA:10296]
  D-glyceraldehyde 3-phosphate + phosphate + NAD(+) = (2R)-3-phospho-glyceroyl phosphate + NADH + H(+) [RHEA:10300]
  Location: Cytoplasm
  Evidence for the pathway: by sequence model
Step 3 of 5: 2,3-bisphosphoglycerate-independent phosphoglycerate mutase, gene apgM (YG5714_1803), UniProt C3N766, EC 5.4.2.12
  (2R)-2-phosphoglycerate = (2R)-3-phosphoglycerate [RHEA:15901]
  Evidence for the pathway: by sequence model
Step 4 of 5: Enolase, gene eno (YG5714_1302), UniProt C3NE30, EC 4.2.1.11
  (2R)-2-phosphoglycerate = phosphoenolpyruvate + H2O [RHEA:10164]
  Cofactors: Mg(2+)
  Location: Cytoplasm. Secreted. Cell surface
  Evidence for the pathway: by sequence model
